Possible Homo sapiens genes, matched automatically to the figure's text: ADIPOR1, ADIPOR2, MICE, NOX4, USF1

Caption: The schematic diagram of the adiponectin-AMPK pathway in glomerular cells. Circulating adiponectin acts on the adiponectin receptors on podocytes followed by activation of AMPK, and then suppresses Nox4 expression and maintains ZO-1 localization in podocytes. In adiponectin deficiency or a disease state, such as obesity, IHD and diabetes, upregulation of Nox4 and cytoplasmic translocation of ZO-1 is promoted by lower AMPK activity, and these changes are also induced by high glucose exposure. In mesangial cells, high glucose exposure induces nuclear translocation of USF-1 followed by the upregulation of TGF-β, stimulating mesangial matrix accumulation. In addition, circulating palmitic acid induced by high fat exposure increases the production of MCP-1, which leads to inflammation in the kidney. Activation of AMPK maintains cytoplasmic localization of USF-1 and suppresses MCP-1 production in mesangial cells.
Paper: Adipokines protecting CKD. Satoshi Miyamoto, et al. Nephrol Dial Transplant. 2013 Nov;28(Suppl 4):iv15-iv22. PMC3814228, F1
Pathway figure: Schematic diagram of the adiponectin-AMPK pathway in glomerular cells
